exodeoxyribonuclease V gamma subunit
KEGG ortholog K03583
Symbol: recC
EC: 3.1.11.5

[Pathways]
  Homologous recombination (map03440)

[Functional classification]
  KEGG Orthology (KO) > Brite Hierarchies > Protein families: genetic information processing > DNA repair and recombination proteins
  Enzymes > 3. Hydrolases > 3.1  Acting on ester bonds > 3.1.11  Exodeoxyribonucleases producing 5'-phosphomonoesters > 3.1.11.5  exodeoxyribonuclease V
  DNA repair and recombination proteins > Prokaryotic type > DSBR (double strand breaks repair) > HR (homologous recombination) > RecBC pathway proteins

[Genes in model organisms]
  Escherichia coli K-12 MG1655: recC
  Mycobacterium tuberculosis H37Rv: recC
  Pseudomonas aeruginosa PAO1: recC

[Cross-references]
  COG: COG1330
  GO: 0008854

[References]
  Dillingham MS and Kowalczykowski SC. RecBCD enzyme and the repair of double-stranded DNA breaks. Microbiol Mol Biol Rev 72:642-71, Table of Contents (2008) doi:10.1128/MMBR.00020-08
  Yu M et al. Identification of the nuclease active site in the multifunctional RecBCD enzyme by creation of a chimeric enzyme. J Mol Biol 283:797-808 (1998) PMID:9790841
